Reaction: all-trans-octaprenyl diphosphate (MNXM1372305) [side 1] = all-trans-octaprenyl diphosphate (MNXM1372305) [side 2]
Mass and charge balanced. Transport between compartments.
Compounds:
- all-trans-octaprenyl diphosphate (MNXM1372305; chebi:57711), C40H65O7P2, charge -3, SMILES CC(C)=CCC/C(C)=C/CC/C(C)=C/CC/C(C)=C/CC/C(C)=C/CC/C(C)=C/CC/C(C)=C/CC/C(C)=C/COP(=O)([O-])OP(=O)([O-])[O-]

The same reaction in each source database:
- ModelSEED: Farnesylfarnesylgeraniol [inside] = Farnesylfarnesylgeraniol [outside]

Names: all-trans-Octaprenyl diphosphate; OCTDP_5tm; TR_met1009_c_r; TR_met1009_c_p

Source identifiers: ModelSEED rxn09732, ModelSEED rxn33646, ModelSEED rxn33647
MetaNetX MNXR197331
